L-tryptophan biosynthesis in Buchnera aphidicola subsp. Melaphis rhois

Class: Amino-acid biosynthesis

Sub-pathway: L-tryptophan from chorismate
Step 2 of 5: Anthranilate phosphoribosyltransferase, gene trpD, UniProt Q9RQ35, EC 2.4.2.18
  N-(5-phospho-beta-D-ribosyl)anthranilate + diphosphate = 5-phospho-alpha-D-ribose 1-diphosphate + anthranilate [RHEA:11768]
  Cofactors: Mg(2+)
  Function: Catalyzes the transfer of the phosphoribosyl group of 5-phosphorylribose-1-pyrophosphate (PRPP) to anthranilate to yield N-(5'-phosphoribosyl)-anthranilate (PRA).
  Evidence for the pathway: by sequence model
Step 5 of 5: Tryptophan synthase alpha chain, gene trpA, UniProt Q9RQ33, EC 4.2.1.20
  (1S,2R)-1-C-(indol-3-yl)glycerol 3-phosphate + L-serine = D-glyceraldehyde 3-phosphate + L-tryptophan + H2O [RHEA:10532]
  Evidence for the pathway: by sequence model
Step 5 of 5: Tryptophan synthase beta chain, gene trpB, UniProt Q44687, EC 4.2.1.20
  (1S,2R)-1-C-(indol-3-yl)glycerol 3-phosphate + L-serine = D-glyceraldehyde 3-phosphate + L-tryptophan + H2O [RHEA:10532]
  Cofactors: pyridoxal 5'-phosphate
